FMP33 (SGD:S000003697)
Organism: Saccharomyces cerevisiae S288C
Type: Gene Ontology causal activity model

Annotated activities:
- FMP33 has no recorded molecular function [no data found: GO_REF:0000015]
- FMP33 has no recorded biological process [no data found: GO_REF:0000015]
Other statements:
- FMP33 (located in mitochondrion) [high throughput direct assay: PMID 14562095]